A biosynthetic gene cluster
Organism: Pyricularia oryzae 70-15 (NCBI taxon 242507)
Biosynthetic class: PKS
Locus: CM001233.1, positions 3633847-3688831
Annotation: completeness unknown, quality questionable.

Genes, in cluster order
MGG_10961 (EHA52497.1; 507 aa, - strand): hypothetical protein. predicted role: biosynthetic, additional
MGG_12983 (EHA52498.1; 284 aa, + strand): hypothetical protein. predicted role: biosynthetic, additional
MGG_16812 (EHA52499.1; 520 aa, - strand): hypothetical protein. predicted role: biosynthetic, additional
MGG_16813 (EHA52500.1; 363 aa, - strand): hypothetical protein. predicted role: biosynthetic, additional
MGG_15114 (EHA52501.1; 458 aa, - strand): hypothetical protein. predicted role: other
MGG_12982 (EHA52502.1; 278 aa, + strand): 2-(R)-hydroxypropyl-CoM dehydrogenase. predicted role: biosynthetic, additional; domain order PKS_KR
MGG_12981 (EHA52503.1; 205 aa, + strand): cupin domain-containing protein
MGG_10910 (EHA52504.1; 250 aa, + strand): aflatoxin biosynthesis ketoreductase nor-1. predicted role: biosynthetic, additional
MGG_16814 (EHA52505.1; 81 aa, - strand): hypothetical protein
MGG_15115 (EHA52506.1; 104 aa, + strand): hypothetical protein
MGG_10911 (EHA52507.1; 198 aa, + strand): cupin domain-containing protein
MGG_10912 (EHA52508.1; 2571 aa, + strand): mycocerosic acid synthase. predicted role: biosynthetic; domain order PKS_KS(Iterative-KS) - PKS_AT - PKS_DH - PKS_ER - PKS_KR - PKS_PP
MGG_16815_rename1 (EHA52509.1; 180 aa, - strand): hypothetical protein, variant
MGG_16815 (EHA52510.1; 210 aa, - strand): hypothetical protein
MGG_04841 (EHA52511.1; 241 aa, + strand): hypothetical protein
MGG_04842 (EHA52512.1; 776 aa, - strand): homoaconitase
MGG_04843 (EHA52513.1; 610 aa, + strand): hypothetical protein

References: PMID 27902426

This cluster makes epipyriculol (MIBiG BGC0001749).

Compounds
epipyriculol: C14H16O4, 248.1049 Da; SMILES C\C=C\[C@H](O)[C@@H](O)\C=C\C1=CC=CC(O)=C1C=O; database ids npatlas:NPA012998